Candidate Homo sapiens genes, from OCR of the figure and alias matching: SHH, SMO, NTN1

Caption: Signaling pathways that could regulate the expression of NTN1 in GBM. (A) NTN1 expression could be regulated by the canonical SHH signaling pathway, as described recently on medullobastoma, specifically through the transcriptional function of activator isoforms of the GLI zinc finger proteins (Falcon et al., unpublished observations) []. (B) Alternatively, the NF-κB pathway could modulate NTN1 expression, directly through binding to the promoter region of this gene, or indirectly through the regulation of SHH expression [,]. GLIa, GLI 1, and GLI2 activator forms; SHH, Sonic Hedgehog protein; PTCH, Patched protein receptor; SMO, Smoothened protein; IκB, inhibitor nuclear factor kappa B; NF-κB, nuclear factor kappa B; NTN1, Netrin-1 gene.
Paper: Netrin-1 in Glioblastoma Neovascularization: The New Partner in Crime?. Ximena Vásquez, et al. Int J Mol Sci. 2021 Aug;22(15):8248. PMC8348949, F2
Pathway figure: Netrin-1 in Glioblastoma Neovascularization: The New Partner in Crime?
